Pathway figure: HBcrAg species, biogenesis, and application as biomarkers to monitor HBV gene expression and replication during natural resolution
Paper: Characterization and Application of Precore/Core-Related Antigens in Animal Models of Hepatitis B Virus Infection. Xupeng Hong, et al. Hepatology. ;74(1):99-115. PMC8286267, F7
Automatic matches of the figure's words to Homo sapiens gene names (unchecked): LHB, MYH7, SHB

Caption: (A) The HBV replication cycle, from virus entry to secretion, is shown schematically. Following virus entry into hepatocytes and cccDNA formation in the nucleus, pgRNA and subgenomic viral mRNAs are transcribed from the cccDNA. During translation of the 3.5 kb precore mRNA, the N-terminal signal peptide of the precursor protein p25 is cleaved by the ER-associated signal peptidase during translocation to the ER lumen, resulting in the production of p22 in the lumen, which then traffics through the secretory pathway, where the CTD of p22 is cleaved off by preprotein convertases such as furin, to generate HBeAg secreted into the blood. Other than HBeAg, the PreC protein, retaining the signal peptide but having the CTD cleaved, is also secreted into the blood. Due to rapid processing of the precore precursor p25 to the intracellular p22 or the secreted PreC proteins, p25 may not actually exist or be detectable in the cell. On the other hand, pgRNA is the template for translation of HBc and viral polymerase. pgRNA binds to viral polymerase and both are packaged into the assembling capsid formed by HBc, a process known to be blocked by IFNα. A delayed silencing effect on HBV gene expression by IFNα was also observed in some cases (dashed line). pgRNA is subsequently reverse transcribed into rcDNA and the resulting mature nucleocapsid is enveloped by the viral envelop proteins (L-HBs, M-HBs, and S-HBs) to form virions for secretion. The reverse transcription step is targeted by NUC treatment. Empty virions, which composes HBs and HBc, are secreted to the blood at ca. 100-fold excess over DNA virions. The current HBcrAg assay detects HBeAg, PreC protein, and HBc from complete and empty virions. (B) Summary of potential clearance mechanisms that likely contributed to peripheral viral marker clearance, as characterized in the current study. *, HBsAg may continue to be expressed from the integrated HBV DNA.
